L-methionine biosynthesis via de novo pathway in Buchnera aphidicola subsp. Baizongia pistaciae (strain Bp)

Class: Amino-acid biosynthesis

Member: 5,10-methylenetetrahydrofolate reductase, gene metF (bbp_047), UniProt Q89B13, EC 1.5.1.54
  (6R)-5,10-methylene-5,6,7,8-tetrahydrofolate + NADH + H(+) => (6S)-5-methyl-5,6,7,8-tetrahydrofolate + NAD(+) [RHEA:19821]
  Cofactors: FAD
  Evidence for the pathway: by similarity

Sub-pathway: L-homoserine from L-aspartate
Step 1 of 3: Bifunctional aspartokinase/homoserine dehydrogenase, gene thrA (bbp_183), UniProt Q89AR4, EC 2.7.2.4, 1.1.1.3
  L-aspartate 4-semialdehyde + NADPH + H(+) => L-homoserine + NADP(+) [RHEA:15761]
  L-aspartate 4-semialdehyde + NADH + H(+) => L-homoserine + NAD(+) [RHEA:15757]
  L-aspartate + ATP => 4-phospho-L-aspartate + ADP [RHEA:23776]
  Cofactors: a metal cation
  Evidence for the pathway: by similarity
Step 2 of 3: Aspartate-semialdehyde dehydrogenase, gene asd (bbp_398), UniProt Q89AB8, EC 1.2.1.11
  L-aspartate 4-semialdehyde + phosphate + NADP(+) = 4-phospho-L-aspartate + NADPH + H(+) [RHEA:24284]
  Evidence for the pathway: by sequence model
Step 3 of 3: Bifunctional aspartokinase/homoserine dehydrogenase, gene thrA (bbp_183), UniProt Q89AR4, EC 2.7.2.4, 1.1.1.3
  L-aspartate 4-semialdehyde + NADPH + H(+) => L-homoserine + NADP(+) [RHEA:15761]
  L-aspartate 4-semialdehyde + NADH + H(+) => L-homoserine + NAD(+) [RHEA:15757]
  L-aspartate + ATP => 4-phospho-L-aspartate + ADP [RHEA:23776]
  Cofactors: a metal cation
  Function: Bifunctional aspartate kinase and homoserine dehydrogenase that catalyzes the first and the third steps toward the synthesis of lysine, methionine and threonine from aspartate.
  Evidence for the pathway: by similarity

Sub-pathway: L-methionine from L-homocysteine (MetE route)
Step 1 of 1: 5-methyltetrahydropteroyltriglutamate--homocysteine methyltransferase, gene metE (bbp_031), UniProt Q89B24, EC 2.1.1.14
  5-methyltetrahydropteroyltri-L-glutamate + L-homocysteine = tetrahydropteroyltri-L-glutamate + L-methionine [RHEA:21196]
  Cofactors: Zn(2+)
  Evidence for the pathway: by sequence model
